hsa-miR-375
Homo sapiens, miRTarBase

Content: experimentally tested microRNA to target interactions; genes are those of the organism named

Repressed targets with strong evidence (51):
- ADIPOR2 (adiponectin receptor 2): Reporter assay; PMID 15806104
- AGO2 (argonaute RISC catalytic component 2): Luciferase reporter assay, Immunoprecipitaion (IP), qRT-PCR; PMID 32608539
- ATG2B (autophagy related 2B): Luciferase reporter assay, Western blotting, qRT-PCR; PMID 32335541
- BMPR1B (bone morphogenetic protein receptor type 1B): Luciferase reporter assay, qRT-PCR, Immunoprecipitaion (IP) (site GCAGCTTCAGGCAATATGGAACAAA//GCAGCTTCAGGCAATATGGAACAAA); PMID 38851743
- C1QBP (complement C1q binding protein): Reporter assay; PMID 15806104
- CIP2A (cellular inhibitor of PP2A): Luciferase reporter assay, QRTPCR, Western blot; Microarray, Luciferase reporter assay, QRTPCR, Western blot; PMID 23552692, 20215506
- CTNNB1 (catenin beta 1): Luciferase reporter assay (site CUAUUUCAUGUUUUUGAACAAA, CUAUUUCAUGUUUUGCUUGUUA); PMID 28158288
- DEPTOR (DEP domain containing MTOR interacting protein): Luciferase reporter assay, qRT-PCR, Western blot; PMID 28262546
- EIF4G3 (eukaryotic translation initiation factor 4 gamma 3): Microarray, luciferasereporterassay, westernblotting, qrt-pcr (site GCUUGUAAAUACAUAGAACAAAU); PMID 34194495
- ELAVL4 (ELAV like RNA binding protein 4): GFP reporter assay, Immunohistochemistry, Microarray, qRT-PCR, Western blot, Reporter assay;Western blot;qRT-PCR;Microarray;Other (site AUAUAGAAAUAUAUACGAACAAA, AUAUAGAAAUAUAUACGAAGCCA); PMID 20584986
- ERBB2 (erb-b2 receptor tyrosine kinase 2): Luciferase reporter assay, qRT-PCR, Western blot (site UAAGGGAGUGUCUAAGAACAAAA, UAAGGGAGUGUCUAAAUAGAUAA); Flow, qRT-PCR, Western blot; Luciferase reporter assay, Western blotting, qRT-PCR (site UAAGGGAGUGUCUAAGAACAAAA); PMID 24926380, 26893657, 34729115
- FZD8 (frizzled class receptor 8): Luciferase reporter assay; Luciferase reporter assay, westernblotting; PMID 23393589, 23396279, 32716585
- HIF1A (hypoxia inducible factor 1 subunit alpha): Luciferase reporter assay, Western blotting, Immunohistochemistry (IHC), qRT-PCR, Flow cytometry; PMID 32215815
- IGF1R (insulin like growth factor 1 receptor): Luciferase reporter assay, qRT-PCR, Western blot (site AAUGUUUAGGAGUAAGAACAAAG, AAUGUUUAGGAGUAACYYGTTTG); PMID 24571711
- JAK2 (Janus kinase 2): Luciferase reporter assay, Western blot, Reporter assay;Western blot (site caaaguagauuuacagaacaaag, uuuuucacauaaagggaacaaau); Reporter assay; Immunohistochemistry, Luciferase reporter assay, qRT-PCR, Western blot (site UUUUUCACAUAAAGGGAACAAAU, UUUUUCACAUAAAGGUCGUCGCU); Luciferase reporter assay, qRT-PCR; Western blot; Luciferase reporter assay; Luciferase reporter assay, Western blot, Reporter assay;Western blot, Reporter assay, Immunohistochemistry, qRT-PCR; PMID 20548334, 15806104, 24718681, 25055044, 28186962, 28006751, 32045921, 33938607
- KCNQ2 (potassium voltage-gated channel subfamily Q member 2): Western blot;qRT-PCR;Microarray; PMID 20584986
- KIT (KIT proto-oncogene, receptor tyrosine kinase): Luciferase reporter assay, qRT-PCR, Western blotting (site AACAGAACAUCAUUAGAACAAAG); PMID 32708220
- KLF4 (KLF transcription factor 4): qRT-PCR, Western blot; PMID 27279635
- KLF5 (KLF transcription factor 5): Luciferase reporter assay, Western blotting, qRT-PCR, Immunoprecipitaion (IP) (site U-GAACAAAU); PMID 36074222
- LDHB (lactate dehydrogenase B): Immunohistochemistry, Luciferase reporter assay, Microarray, QRTPCR; Microarray, qRT-PCR, Western blot; PMID 23497265, 22752059
- LRP5 (LDL receptor related protein 5): Luciferase reporter assay (site AAUAUUUUUAAAUAUGAACAAA, AAUAUUUUUAAAUUGCUUGUUA); PMID 28158288
- MALAT1 (metastasis associated lung adenocarcinoma transcript 1): Luciferase reporter assay, qRT-PCR; PMID 27658300
- MAP3K8 (mitogen-activated protein kinase kinase kinase 8): Luciferase reporter assay (site UAUAUUGUGUGAAUAGAACAAAC, UAUAUUGUGUGAAUAUAGACAC); Western blot; PMID 23430746, 28186962
- MAPK3 (mitogen-activated protein kinase 3): Western blot; PMID 28186962
- MIR375 (microRNA 375): Luciferase reporter assay, Western blotting, Immunohistochemistry (IHC), qRT-PCR; PMID 31802830
- MST1R (macrophage stimulating 1 receptor): Luciferase reporter assay, qRT-PCR, Western blot; PMID 27689991
- MTDH (metadherin): Immunofluorescence, Luciferase reporter assay, qRT-PCR, Western blot; Microarray, qRT-PCR, Western blot; Luciferase reporter assay, Microarray, qRT-PCR, Western blot; Immunofluorescence, Luciferase reporter assay, qRT-PCR, Western blot, Microarray; PMID 22508479, 22752059, 25944465, 31802830
- MTPN (myotrophin): Reporter assay;Other; PMID 15538371
- MYCN (MYCN proto-oncogene, bHLH transcription factor): Luciferase reporter assay, qRT-PCR, Western blot; PMID 25864587
- NFKB1 (nuclear factor kappa B subunit 1): Luciferase reporter assay, Western blotting, Immunohistochemistry (IHC), qRT-PCR; PMID 31802830
- PDK1 (pyruvate dehydrogenase kinase 1): Immunohistochemistry, Luciferase reporter assay, qRT-PCR, Western blot (site UAAUUAGAAGCAGAA-GAACAAAA); Western blot; Luciferase reporter assay, Western blot; Luciferase reporter assay (site AAAGAACAAA, AAAGACACAA); Immunohistochemistry, Luciferase reporter assay, qRT-PCR, Western blot, Other, microarray; PMID 21533613, 20215506, 24137444, 24481267, 18591395, 31603566
- PHLPP1 (PH domain and leucine rich repeat protein phosphatase 1): Luciferase reporter assay, Northern blot, qRT-PCR, Western blot (site auauguaaagacaaagaacaaaa, auauguaaagacaaacacgtgca); PMID 24337069
- PIK3CA (phosphatidylinositol-4,5-bisphosphate 3-kinase catalytic subunit alpha): Luciferase reporter assay, qRT-PCR, Quantitative proteomic approach, Western blot (site AUUGUUUGUAUCUUUUUUUAAAAAACAAA, UUGUAUCUUUUUUUAAAAAAACAAAACAAA); PMID 24440701
- PLAG1 (PLAG1 zinc finger): Luciferase reporter assay; PMID 19347935
- PTPN4 (protein tyrosine phosphatase non-receptor type 4): Luciferase reporter assay, Western blotting, Immunohistochemistry (IHC), qRT-PCR, In situ hybridization (site UUUCAUGCUUUGCUCCGAACAAA); PMID 36042375
- RASD1 (ras related dexamethasone induced 1): Luciferase reporter assay, Microarray, qRT-PCR; PMID 20978187
- RELA (RELA proto-oncogene, NF-kB subunit): Luciferase reporter assay, Western blotting, Immunohistochemistry (IHC), qRT-PCR; PMID 31802830
- RHOA (ras homolog family member A): Western blot;qRT-PCR;Microarray; PMID 20584986
- RPN1 (ribophorin I): Luciferase reporter assay, Western blotting, qRT-PCR, Immunoprecipitaion (IP) (site ACAUCUUUGUGUUUUGAACAAAG); PMID 37386831
- RUNX3 (RUNX family transcription factor 3): Luciferase reporter assay, qRT-PCR, Western blot; PMID 26170936
- SEC23A (SEC23 homolog A, COPII component): Flow, Immunohistochemistry, qRT-PCR, Western blot; PMID 27832783
- SNHG17 (small nucleolar RNA host gene 17): Luciferase reporter assay, qRT-PCR (site ACCAUCAGUAAUGUCGAACAAA); PMID 34188550
- SP1 (Sp1 transcription factor): Luciferase reporter assay (site GGGAAUGAUAGCCCAGAACAAAA, GGAATGATAGCCCAGATGTAAAA); qRT-PCR, Western blot (site gggaaugauagccca--gaacaaaa); Luciferase reporter assay, qRT-PCR, Western blot (site GGGAAUGAUAGCCCA--GAACAAAA); PMID 21945323, 23435408, 25633534
- STAT3 (signal transducer and activator of transcription 3): Western blot; PMID 28186962
- TIMM8A (translocase of inner mitochondrial membrane 8A): Luciferase reporter assay; Immunohistochemistry, Luciferase reporter assay, Microarray, Northern blot, qRT-PCR (site CTGTCATCTGAGAATGAACAAAG, CTGTCATCTGAGAATGATGTAAG); PMID 19734348, 19807270
- TP53 (tumor protein p53): Flow, Luciferase reporter assay, qRT-PCR, Western blot (site TCCCGGGGCTCCACCGAACAAG, TCCACGGGCTCCACTGACATCG); PMID 23835407
- USP1 (ubiquitin specific peptidase 1): Reporter assay; PMID 15806104
- XIST (X inactive specific transcript): Luciferase reporter assay, Western blotting, qRT-PCR; PMID 31933968
- YAP1 (Yes1 associated transcriptional regulator): Luciferase reporter assay, Microarray, qRT-PCR (site TTCCAAAGAGTATTTTTTAAAGGAACAAAA, TTCCAAAGAGTATTTTTTAAAGA ); Luciferase reporter assay, Western blot, qRT-PCR; Flow, Immunohistochemistry, qRT-PCR, Western blot; Luciferase reporter assay, Microarray, qRT-PCR, Other, Western blot, Flow, Immunohistochemistry; PMID 21856745, 24892549, 27832783, 20100814
- YWHAZ (tyrosine 3-monooxygenase/tryptophan 5-monooxygenase activation protein zeta): Reporter assay;Western blot;qRT-PCR;Microarray; Immunohistochemistry, qRT-PCR, Western blot; PMID 20215506, 23422756
- YY1AP1 (YY1 associated protein 1): Luciferase reporter assay, Western blot (site GAGUAUUUUUUAAAGGAACAAAA); PMID 20226166

Weak evidence from ELISA, qRT-PCR, PMID 26013143 (1):
- GPHN (gephyrin)

Weak evidence from Flow, qRT-PCR, PMID 27800139 (2):
SOX2, SOX2-OT

Weak evidence from HITS-CLIP, PMID 19536157 (9):
- ZBED11 (zinc finger BED-type containing 11)
- NCAPG2 (non-SMC condensin II complex subunit G2)
- ZNF799 (zinc finger protein 799)
- TNS1 (tensin 1)
- TAF2 (TATA-box binding protein associated factor 2)
- INSYN2B (inhibitory synaptic factor family member 2B)
- ZNF470 (zinc finger protein 470)
- AP3B1 (adaptor related protein complex 3 subunit beta 1)
- BCAS2 (BCAS2 pre-mRNA processing factor)

Weak evidence from HITS-CLIP, PMID 23313552 (2):
SEC24A, TFRC

Weak evidence from HITS-CLIP, PMID 23824327 (5):
ICOSLG MAL2 SPOP TRPS1 XIAP

Weak evidence from HITS-CLIP, PMID 27418678 (2):
- WFDC6 (WAP four-disulfide core domain 6)
- REEP5 (receptor accessory protein 5)

Weak evidence from Microarray, PMID 20215506 (384):
ABHD4 ABI2 ACSL3 ACSL4 AEBP2 AGPAT5 AGTPBP1 AHCYL1 AKAP7 ALMS1 AMMECR1 ANKRD1 ANKRD46 APH1B APPL2 AQP11 ARHGAP11A ARL2BP ASAP2 ATG7 AXL AZI2 B3GALNT1 BAK1 BATF2
BAZ1A BCL10 BDH2 BIRC3 BKGD BMAL2 BOD1L1 BSN C1GALT1 CALU CARD8 CCDC32 CCDC59 CCDC88A CCDC88B CCN2 CDCA7L CDIN1 CDKN2B CDR2 CELF2 CENPF CEP128 CEP19 CEP44
CEP57L1 CEP70 CFL2 CHGB CHPF CHPT1 CHSY1 CIAO2A CKAP2 CLDN1 CMAS CMTM4 CNN3 COG2 COL12A1 CORO1C COX20 CPOX CRABP2 CREB3 CRIM1 CRLF1 CRLF3 CSTF2 CTDSP2
CTSC CUL5 CXADR CYP20A1 CYP2U1 DAZAP2 DCTN5 DCUN1D4 DESI1 DGKD DGLUCY DIP2C DISP2 DNAH11 DNAJC2 DNAJC8 DNMT3B DOK7 DPY19L1 DPYSL3 DR1 DRC4 DUSP6 DUT EBAG9
EBPL EEA1 EFNB2 EFTUD2 EIF2S1 EIF4EBP2 ELL2 EMC3 EMP1 ENAH ENOPH1 ERP44 ESPNL EXO1 EXOC6 EXT1 F3 FAH FAM3C FAM89A FBXO8 FKBP1A FKBP1B FOLR1 FSTL3
FYTTD1 FZD4 GALM GATA6 GATAD1 GDAP1 GFM2 GKAP1 GOLGA4 GPR157 GRPEL2 GSC GTPBP4 HERPUD1 HEY1 HK2 HOMER2 HOXB13 HSP90AA1 HYCC2 IDNK IFI6 IFIT1 IFT46 IFT80
IGFBP3 IL17RA IL1RAP INSIG2 IQCE ITIH4 JAG1 JPT1 KCNN4 KCTD10 KDSR KHK KIAA0232 KIAA0513 KIAA1191 KLHDC8B KLHL7 KLK10 KPNA4 KRT8 LHFPL2 LIMD2 LITAF LMAN2 LPCAT1
LSM12 LYPD5 MAP2K4 MAPKAP1 MAT2B MBD2 MED8 METTL2A METTL2B MINDY2 MIR17HG MKRN1 MLEC MNS1 MOSPD3 MR1 MRE11 MREG MYBL1 NAGPA NAT10 NCOA7 NDST1 NELFCD NETO2
NIN NLE1 NOLC1 NPPB NRBP1 NSD3 NSFL1C NT5C2 NUDT21 NUMB NUP58 NUS1 NXT2 ODF2 OGFOD1 OPA1 OSBPL8 OTX1 OXNAD1 PAFAH1B1 PAFAH2 PALS1 PAQR8 PBXIP1 PCGF5
PDGFC PEBP1 PEX11B PGM2 PHF20L1 PHF3 PHLDA1 PHTF2 PIGB PIK3IP1 PIP4P2 PLEKHA3 POC1B PPCS PPP1R2 PPP2R3C PRDX1 PRDX3 PRKCA PRKX PROCR PRRT3 PSIP1 PSME4 PTP4A2
PTPMT1 PTPN1 PTPN12 PUDP RAB28 RAB3B RAB3D RAB6A RAP2C RAPGEF1 RASSF8 RB1CC1 RBBP8 RBPJ RCN2 RDH11 REEP3 RHOQ RIDA RIMS3 RLF RLIG1 RMDN3 RPGR RPGRIP1L
RPN2 RPUSD4 RRAGB RRAGC RTN2 SAMD11 SAMD4A SCLY SDC1 SEC24C SEMA3C SENP1 SERP1 SERTAD2 SESN1 SET SETD7 SFT2D2 SGMS2 SGO2 SH3BP4 SH3D19 SIPA1L3 SKA2 SLC25A15
SLC25A42 SLC35A3 SLC35B4 SLC39A11 SLC4A1AP SLC6A6 SLC7A6 SNAPC1 SNPH SNRPA1 SNX25 SP110 SPAG9 SPRED1 STAP2 STK38L STPG1 STRBP STX3 STX6 SUB1 SUZ12 SYNCRIP SYT15 TAF3
TBC1D5 TBX19 TCF12 TENT2 TGFB2 TGM2 THRA TIMM17A TMED5 TMED8 TMEM106B TMEM145 TMEM170A TMEM25 TMEM74B TMTC4 TMX3 TNFSF13 TNNI3 TNPO3 TNS3 TOR1AIP2 TPR TPRG1L TRMT10A
TSC22D2 TTC7B UBE3A UBLCP1 UCHL3 UGCG UNC13B USP10 USP31 USP46 UXS1 VASN VEZT VGLL4 VPS37D WDR1 WTAP WWC1 WWC2 XPR1 ZBED1 ZBTB8A ZC3HAV1 ZDHHC11 ZFHX2
ZFP36L2 ZFP91 ZNF404 ZNF540 ZNF571 ZNF614 ZNF785 ZNG1B ZNG1C

Weak evidence from Microarray, qRT-PCR;Microarray, PMID 20215506 (1):
BCL2L11

Weak evidence from PAR-CLIP, PMID 20371350 (5):
BBS10, MAP3K21, ENTR1, DEK, CBX3

Weak evidence from PAR-CLIP, PMID 21572407 (2):
ELAVL2, HOXB3

Weak evidence from PAR-CLIP, PMID 22012620 (2):
ADAT2 PHACTR2

Weak evidence from PAR-CLIP, PMID 22100165 (1):
- TRIM66 (tripartite motif containing 66)

Weak evidence from PAR-CLIP, PMID 23446348 (1):
NUP54

Weak evidence from PAR-CLIP, PMID 23592263 (5):
NUFIP2 UBN2 G2E3 SLC7A1 VMA22

Weak evidence from PAR-CLIP, PMID 26701625 (2):
- ARHGDIA (Rho GDP dissociation inhibitor alpha)
- SON (SON DNA and RNA binding protein)

Weak evidence from PAR-CLIP, PMID 27292025 (1):
ATOH8

Weak evidence from TRAP, PMID 24510096 (1):
MYC

Weak evidence from qRT-PCR;Microarray, PMID 20584986 (12):
CAB39, ITGB1, NCAM1, CDC42, DLG4, KMT5A, BCL2, RAB10, CASP3, PARP1, EIF2AK2, LEPROTL1
